# S-adenosylmethionine decarboxylase proenzyme (SPE2, YOL052C, UniProt P21182); also called AdoMetDC, SAMDC, S-adenosylmethionine decarboxylase alpha chain, S-adenosylmethionine decarboxylase beta chain

Organism: Saccharomyces cerevisiae S288C
EC: 4.1.1.50
General function: Involved in adenosylmethionine decarboxylase activity
Specific function: S-adenosylmethionine decarboxylase is essential for normal growth, sporulation, maintenance of ds-RNA virus, biosynthesis of spermine and spermidine

## Reactions
S-Adenosyl-L-methionine + hydron => S-Adenosylmethioninamine + Carbon dioxide
hydron + S-Adenosylmethionine => S-Adenosylmethioninamine + Carbon dioxide

## Pathways
beta-Alanine metabolism (PW002381); Arginine and proline metabolism (ec00330); Cysteine and methionine metabolism (ec00270); beta-Alanine metabolism (ec00410)

## Metabolites
S-Adenosylmethioninamine; S-Adenosylmethionine; S-Adenosyl-L-methionine; hydron; Carbon dioxide; (5-Deoxy-5-adenosyl)(3-aminopropyl)methylsulfonium

## Gene Ontology
Function: lyase activity; carbon-carbon lyase activity; carboxy-lyase activity; adenosylmethionine decarboxylase activity; catalytic activity
Process: metabolic process; cellular amino acid derivative metabolic process; cellular biogenic amine metabolic process; cellular metabolic process; cellular amino acid and derivative metabolic process; spermidine biosynthetic process; polyamine metabolic process; polyamine biosynthetic process; spermine biosynthetic process

## References
PMID 2266128, PMID 8789261, PMID 9169874, PMID 14562106